Ganglioside GM1b(t18:0)

SwissLipids class SLM:000758523.
Synonyms: N-acetyl-alpha-neuraminosyl-(2->3)-beta-D-galactosyl-(1->3)-N-acetyl-beta-D-galactosaminyl-(1->4)-beta-D-galactosyl-(1->4)-beta-D-glucosyl-(1<->1')-ceramide(t18:0)(1-)
Parent class: Ganglioside GM1b
Formula: C56H97N3O32R
SMILES: O[C@H]1[C@H]([C@H](O[C@H]([C@@H]1O)O[C@@H]2[C@H](O[C@@H](OC[C@@H]([C@@H]([C@@H](CCCCCCCCCCCCCC)O)O)NC(*)=O)[C@@H]([C@H]2O)O)CO)CO)O[C@H]3[C@@H]([C@H]([C@@H](O)[C@H](O3)CO)O[C@H]4[C@@H]([C@@H](O[C@]5(O[C@]([C@@H]([C@H](C5)O)NC(C)=O)([C@@H]([C@H](O)CO)O)[H])C([O-])=O)[C@H]([C@H](O4)CO)O)O)NC(C)=O
ChEBI: CHEBI:141679
Lipid structures in the class: 85